Hdlbp: innate immunity interactions
Curated in InnateDB. Organism: Mus musculus.

- Eed physically associates with Hdlbp (physical association). coimmunoprecipitation, stem cell, embryo, PMID 24457600